INPP4B (Homo sapiens): relations recorded in Recon X
These relations were computed from reaction records, so a cited paper may support only one of the underlying steps.

INPP4B catalyses a step that follows the step catalysed by INPP1 [PMID 2906139, 7608176, 8390685, 9295334].
INPP4B catalyses a step that precedes the step catalysed by IMPA1 [PMID 1377913, 2906139, 7608176, 9295334, 9322233, 17068342]; IMPA2 [PMID 1377913, 2906139, 7608176, 9295334, 9322233, 17068342].
INPP4B controls consumption of 1D-myo-inositol 3,4-bisphosphate [PMID 2906139, 7608176, 9295334].
INPP4B controls production of 1D-myo-inositol 3-phosphate(2-) [PMID 2906139, 7608176, 9295334].